dact1 (ZFIN:ZDB-GENE-040623-3)
Organism: Danio rerio
Type: Gene Ontology causal activity model

Annotated activities:
- dact1 acts causally upstream of or within Wnt signaling pathway [mutant phenotype: PMID 15539487]